sgcd (ZFIN:ZDB-GENE-030131-3684)
GO-CAM causal activity model. Organism: Danio rerio.

Annotated activities:
- sgcd acts causally upstream of or within heart contraction [PMID 19800866]
- sgcd acts causally upstream of or within somatic muscle development [PMID 16650823]
- sgcd acts causally upstream of or within cardiac muscle tissue development [PMID 16650823]
- sgcd acts causally upstream of or within swim bladder inflation [PMID 15707578]
- sgcd acts causally upstream of or within determination of left/right symmetry [PMID 16650823]
Other statements:
- sgcd (located in sarcolemma) [PMID 15707578]